MNXR97334: Linoleate desaturase (16:0/18:4(5Z,9Z,12Z,15Z))

Reaction: 2 NADH (MNXM10) + Diacylglyceryl-N,N,N-trimethylhomoserine (16:0/18:3(5Z,9Z,12Z)) (MNXM146547) + O2 (MNXM735438) = Diacylglyceryl-N,N,N-trimethylhomoserine (16:0/18:4(5Z,9Z,12Z,15Z)) (MNXM147081) + 2 NAD(+) (MNXM8) + 2 H2O (WATER)
Not balanced or not checked.
Compounds:
- NADH (MNXM10; chebi:57945), C21H27N7O14P2, charge -2, SMILES NC(=O)C1=CN([C@@H]2O[C@H](COP(=O)([O-])OP(=O)([O-])OC[C@H]3O[C@@H](N4C=NC5=C4N=CN=C5N)[C@H](O)[C@@H]3O)[C@@H](O)[C@H]2O)C=CC1
- Diacylglyceryl-N,N,N-trimethylhomoserine (16:0/18:3(5Z,9Z,12Z)) (MNXM146547; biggM:dgts1601835Z9Z12Z)
- O2 (MNXM735438; chebi:15379), O2, charge 0, SMILES O=O
- Diacylglyceryl-N,N,N-trimethylhomoserine (16:0/18:4(5Z,9Z,12Z,15Z)) (MNXM147081; biggM:dgts1601845Z9Z12Z15Z)
- NAD(+) (MNXM8; chebi:57540), C21H26N7O14P2, charge -1, SMILES NC(=O)C1=CC=C[N+]([C@@H]2O[C@H](COP(=O)([O-])OP(=O)([O-])OC[C@H]3O[C@@H](N4C=NC5=C4N=CN=C5N)[C@H](O)[C@@H]3O)[C@@H](O)[C@H]2O)=C1
- H2O (WATER; mnx:WATER), H2O, charge 0, SMILES [H]O[H]

The same reaction in each source database:
- BiGG DGTSDS1601845Z9Z12Z15Z (Linoleate desaturase (16:0/18:4(5Z,9Z,12Z,15Z))): 2 H2O H2O + 2 Nicotinamide adenine dinucleotide + Diacylglyceryl-N,N,N-trimethylhomoserine (16:0/18:4(5Z,9Z,12Z,15Z)) = 2 Nicotinamide adenine dinucleotide - reduced + O2 O2 + Diacylglyceryl-N,N,N-trimethylhomoserine (16:0/18:3(5Z,9Z,12Z))
- ModelSEED rxn34937 (linoleate desaturase (16:0/18:4(5Z,9Z,12Z,15Z)); R_DGTSDS1601845Z9Z12Z15Z): 2 NADH + O2 + 2 H+ + diacylglyceryl-N,N,N-trimethylhomoserine (16:0/18:3(5Z,9Z,12Z)) = 2 H2O + 2 NAD + diacylglyceryl-N,N,N-trimethylhomoserine (16:0/18:4(5Z,9Z,12Z,15Z))
